Fenitrothion
Mus musculus, Comparative Toxicogenomics Database, MeSH D005278

Fenitrothion results in decreased activity of protein:
- Ache (PMID 2086312)
- Cyp1a1 (PMID 15620088)
- Faah (PMID 24361246)

Fenitrothion analog results in decreased activity of protein:
- Mgll, Nceh1 (PMID 16449251)

Interactions in context:
- ABCC1 protein results in decreased susceptibility to Fenitrothion (PMID 12765240)
- Fenitrothion inhibits the reaction [Dihydrotestosterone results in increased expression of AR protein] (PMID 35951760)
- Fenitrothion inhibits the reaction [Dihydrotestosterone results in increased expression of MAFB mRNA] (PMID 35951760)
- Fenitrothion inhibits the reaction [Dihydrotestosterone results in increased expression of MAFB protein] (PMID 35951760)
- Fenitrothion binds to and results in increased activity of NR1I2 protein (PMID 33049310)
- Fenitrothion binds to and results in increased activity of PPARG protein (PMID 33049310)

Effects on cell and tissue processes:
- Fenitrothion inhibits the reaction [Dihydrotestosterone results in increased male urethra development], in Embryo, Mammalian, Genitalia, Male, Tissues (PMID 35951760)
- Fenitrothion inhibits the reaction [Dihydrotestosterone affects regulation of androgen receptor signaling pathway], in Embryo, Mammalian, Genitalia, Male, Tissues (PMID 35951760)
- AM 251 inhibits the reaction [Fenitrothion results in increased triglyceride biosynthetic process], in Plasma (PMID 24361246)
- Fenitrothion results in increased triglyceride biosynthetic process, in Plasma (PMID 24361246)
